Pathway figure: Chemical Profiling of Wild and Commercial Tomato Leaves: Protocol Optimization, Insights into Differences in Chemical Profiles between Species and Developmental Stages
Paper: Chemical Profiling
of Wild and Commercial Tomato Leaves:
Protocol Optimization, Insights into Differences in Chemical Profiles
between Species and Developmental Stages. Maria Clara Santana Aguiar, et al. ACS Omega. 2025 Sep 18;10(38). PMC12489728, F3

Caption: Diagram showing the formation of kaempferol and quercetin molecules from the naringenin molecule (phenylpropanoid pathway)
